CMP2 (SGD:S000004521)
Organism: Saccharomyces cerevisiae S288C
Type: Gene Ontology causal activity model

Annotated activities:
- CMP2 acts in cellular response to pheromone (part of conjugation with cellular fusion) [mutant phenotype: PMID 1651503]
- CMP2 acts in intracellular monoatomic ion homeostasis [mutant phenotype: PMID 8798496]
Other statements:
- CMP2 (contributes to calcium-dependent protein serine/threonine phosphatase activity) [direct assay: PMID 1321337]
- CMP2 (located in cytoplasm) [high throughput direct assay: PMID 14562095]
- CMP2 (part of calcineurin complex) [direct assay: PMID 1321337]